GalNAc (cpd11809) in ModelSEED biochemistry

Synonyms: 2-Acetamido-2-deoxygalactose; N-Acetylchondrosamine; N-Acetylgalactosamine

KEGG C01074

Formed in:
- H2O <=> GalNAc (rxn07615, EC 3.2.1.35)
- H2O + (GalNAc)2(GlcA)1(S)1 <=> Chondroitin 4-sulfate + GalNAc (rxn39878)